MNXR170038: tRNA-dihydrouridine(20) synthase [NAD(P)(+)]

Reaction: uridine(20) in tRNA + NADH = 5,6-dihydrouridine(20) in tRNA + NAD(+)
Not balanced or not checked.
Compounds:
- uridine(20) in tRNA (MNXM1090659; rheaG:13533)
- NADH (MNXM10; chebi:57945), C21H27N7O14P2, charge -2, SMILES NC(=O)C1=CN([C@@H]2O[C@H](COP(=O)([O-])OP(=O)([O-])OC[C@H]3O[C@@H](N4C=NC5=C4N=CN=C5N)[C@H](O)[C@@H]3O)[C@@H](O)[C@H]2O)C=CC1
- 5,6-dihydrouridine(20) in tRNA (MNXM1090660; rheaG:13534)
- NAD(+) (MNXM8; chebi:57540), C21H26N7O14P2, charge -1, SMILES NC(=O)C1=CC=C[N+]([C@@H]2O[C@H](COP(=O)([O-])OP(=O)([O-])OC[C@H]3O[C@@H](N4C=NC5=C4N=CN=C5N)[C@H](O)[C@@H]3O)[C@@H](O)[C@H]2O)=C1
EC numbers: 1.3.1.91 (tRNA-dihydrouridine(20) synthase [NAD(P)(+)])

The same reaction in each source database:
- Rhea 53340: 5,6-dihydrouridine(20) in tRNA + NAD(+) = uridine(20) in tRNA + NADH + H(+)
